Equation: 1,8-cineole + reduced [flavodoxin] + O2 = 2-endo-hydroxy-1,8-cineole + oxidized [flavodoxin] + H2O + H(+)
Left side:
- 1,8-cineole: CHEBI:27961; formula C10H18O, charge 0; SMILES CC1(C)O[C@]2(C)CC[C@H]1CC2
- reduced [flavodoxin]: GENERIC:10622; reactive part FMNH2 (CHEBI:57618)
- O2 [dioxygen]: CHEBI:15379; formula O2, charge 0; SMILES O=O
Right side:
- 2-endo-hydroxy-1,8-cineole: CHEBI:35811; formula C10H18O2, charge 0; SMILES CC1(C)O[C@]2(C)CC[C@H]1C[C@H]2O
- oxidized [flavodoxin]: GENERIC:10623; reactive part FMN (CHEBI:58210)
- H2O [water]: CHEBI:15377; formula H2O, charge 0; SMILES O
- H(+) [hydron]: CHEBI:15378; formula H, charge 1; SMILES [H+]
Reaction SMILES (left to right): CC1(C)O[C@]2(C)CC[C@H]1CC2.CC1=C(C)C=C2C(=C1)NC1=C(NC(=O)NC1=O)N2C[C@H](O)[C@H](O)[C@H](O)COP(=O)([O-])[O-].O=O>>CC1(C)O[C@]2(C)CC[C@H]1C[C@H]2O.CC1=C(C)C=C2C(=C1)/N=C1/C(=O)[N-]C(=O)N=C1N2C[C@H](O)[C@H](O)[C@H](O)COP(=O)([O-])[O-].[H]O[H].[H+]
Status: approved, chemically balanced.

Enzymes curated in Swiss-Prot (1 proteins, 1 organisms):
- Citrobacter braakii: cinA (Q8VQF6; experimental; PMID:12016226)

Literature: PMID:12016226, PMID:11159812, PMID:11695850

Enzyme classification: EC 1.14.14.133, 1,8-cineole 2-endo-monooxygenase
Cross-references: MetaCyc RXN-13136; KEGG R08784
Rhea entry RHEA:32899.
